Pathway figure: Biosynthesis of desosamine (11) and its incorporation into methymycin (12), neomethymycin (13), pikromycin (14) and narbomycin (15) in Streptomyces venezuelae
Paper: Characterization of TDP-4-Keto-6-Deoxy-D-Glucose-3,4-Ketoisomerase (Tyl1a) from the D-Mycaminose Biosynthetic Pathway of Streptomyces fradiae: in vitro Activity and Substrate Specificity Studies. Charles E. Melançon, et al. Biochemistry. ;46(2):577-590. PMC2515277, Scheme 2
Candidate Homo sapiens genes, from OCR of the figure and alias matching: OFCC1, ELL, NME2

Caption: (A) Biosynthesis of desosamine (11) and its incorporation into methymycin (12), neomethymycin (13), pikromycin (14) and narbomycin (15) in Streptomyces venezuelae. (B) Pathway for the formation of quinovosyltylactone (17) in the KdesI/KdesVII/tylM3, tylM2, tylM1, tylB mutant. (C) Pathway for the formation of mycaminosyltylactone (10) in the KdesI/KdesVII/tyl1a, tylM3, tylM2, tylM1, tylB mutant.
